MNXR166814: reaction in the MetaNetX namespace

Reaction: a 1,2-diacyl-sn-glycero-3-phosphoethanolamine + 2 H2O = sn-glycero-3-phosphoethanolamine + 2 a carboxylate
Not balanced or not checked.
Compounds:
- a 1,2-diacyl-sn-glycero-3-phosphoethanolamine (MNXM1108118; chebi:64612), C7H12NO8P*2, charge 0, SMILES [*]C(=O)OC[C@H](COP(=O)([O-])OCC[NH3+])OC([*])=O
- H2O (WATER; mnx:WATER), H2O, charge 0, SMILES [H]O[H]
- sn-glycero-3-phosphoethanolamine (MNXM734941; chebi:143890), C5H14NO6P, charge 0, SMILES [NH3+]CCOP(=O)([O-])OC[C@H](O)CO
- a carboxylate (MNXM739611; chebi:29067), CO2*, charge -1, SMILES [*]C(=O)[O-]

The same reaction in each source database:
- Rhea 32971: a 1,2-diacyl-sn-glycero-3-phosphoethanolamine + 2 H2O = sn-glycero-3-phosphoethanolamine + 2 a carboxylate + 2 H(+)
